A KEGG ortholog group

Reactions catalysed:
* Cardiolipin + H2O <=> Monolysocardiolipin + Fatty acid (R09038)

Pathways:
* Glycerophospholipid metabolism (map00564)

Name of this ortholog: cardiolipin-specific phospholipase
KEGG ortholog K13535
Symbol: CLD1
EC: 3.1.1.-

Genes in model organisms:
* Saccharomyces cerevisiae (budding yeast): CLD1
* Schizosaccharomyces pombe (fission yeast): cld1

Cross-references:
* COG: COG0596

References:
* Beranek A et al. Identification of a cardiolipin-specific phospholipase encoded by the gene CLD1 (YGR110W) in yeast. J Biol Chem 284:11572-8 (2009) doi:10.1074/jbc.M805511200
